C5: innate immunity interactions
Curated in InnateDB. Organism: Homo sapiens.

Complex of 103 interactors (physical association). anti bait coimmunoprecipitation, peripheral blood, PMID 22278372